# Cdh8
Organism: Mus musculus
Protein name: Cadherin-8

Ligands in cell-cell communication lists:
Cdh11 (Cadherin-11): listed by ConnectomeDB2025; PMID 29742438
Cdh8 (Cadherin-8): listed by ConnectomeDB2025; PMID 29742438